MNXR131939: angiotensin-converting enzyme 2

Reaction: beta-casomorphin-7 + H2O = Tyr-Pro-Phe-Val-Glu-Pro + L-isoleucine
Not balanced or not checked.
Compounds:
- beta-casomorphin-7 (MNXM1094941; chebi:147390), C44H60N7O11, charge -1, SMILES CC[C@H](C)[C@H](NC(=O)[C@@H]1CCCN1C(=O)[C@H](CCC(=O)[O-])NC(=O)[C@@H](NC(=O)[C@H](CC1=CC=CC=C1)NC(=O)[C@@H]1CCCN1C(=O)[C@@H]([NH3+])CC1=CC=C(O)C=C1)C(C)C)C(=O)[O-]
- H2O (WATER; mnx:WATER), H2O, charge 0, SMILES [H]O[H]
- Tyr-Pro-Phe-Val-Glu-Pro (MNXM169355; sabiorkM:28686)
- L-isoleucine (MNXM728337; chebi:58045), C6H13NO2, charge 0, SMILES CC[C@H](C)[C@H]([NH3+])C(=O)[O-]
EC numbers: 3.4.17.23 (angiotensin-converting enzyme 2)

The same reaction in each source database:
- SABIO-RK 13316: H2O + beta-Casomorphin = L-Isoleucine + Tyr-Pro-Phe-Val-Glu-Pro
